Factors involved in megakaryocyte development and platelet production (SBML model, repository Pikarz/reactome-sim) (part 3 of 3)

Organism: Homo sapiens
Publication: PMID 16856888, PMID 17934486, PMID 17635743
Annotated as: Reactome R-HSA-983231

Megakaryocytes (MKs) give rise to circulating platelets (thrombocytes) through terminal differentiation of MKs which release cytoplasmic fragments as circulating platelets. As MKs mature they undergo endoreduplication (polyploidisation) and expansion of cytoplasmic mass to cell sizes larger than 50-100 microns, and ploidy ranges up to 128 N. As MKs mature, the polyploid nucleus becomes horseshoe-shaped, the cytoplasm expands, and platelet organelles and the demarcation membrane system are amplified. Proplatelet projections form which give rise to de novo circulating platelets (Deutsch and Tomer 2006). The processes of megakaryocytopoiesis and platelet production occur within a complex microenvironment where chemokines, cytokines and adhesive interactions play major roles (Avecilla et al. 2004). Megakaryocytopoiesis is regulated at several levels including proliferation, differentiation and platelet release (Kaushansky 2003). Thrombopoietin (TPO/c-Mpl ligand) is the most potent cytokine stimulating proliferation and maturation of MK progenitors (Kaushansky 2005) but many other growth factors are involved. MK development is controlled by the action of multiple transcription factors. Many MK-specific genes are co-regulated by GATA and friend of GATA (FOG), RUNX1 and ETS proteins. Nuclear factor erythroid 2 (NF-E2), which has an MK-erythroid specific 45-kDa subunit, controls terminal MK maturation, proplatelet formation and platelet release (Schulze and Shivdasani 2004). NF-E2 deficient mice have profound thrombocytopenia (Shiraga et al. 1999). MYB (c-myb) functions with EP300 (p300) as a negative regulator of thrombopoiesis (Metcalf et al. 2005). During MK maturation, internal membrane systems, granules and organelles are assembled. Cytoplasmic fragmentation requires changes in the MK cytoskeleton and formation of organelles and channels. Individual organelles migrate from the cell body to the proplatelet ends, with approximately 30 percent of organelles/granules in motion at any given time (Richardson et al. 2005).

11. RAD51B:RAD51C binds single-stranded DNA: RAD51B:RAD51C [nucleoplasm] + Single-stranded DNA [nucleoplasm] => RAD51B:RAD51C:Single-stranded DNA [nucleoplasm]
   Reactome R-HSA-983218, PMID 11751636, PMID 10915877
   The complex of Rad51B and Rad51C binds single-stranded DNA and hydrolyses ATP (Sigurdsson et al. 2001). Rad51B and Rad51C are both required for recombination and DNA double-strand break repair in vivo. The complex cannot substitute for RPA but enhances Rad51/RPA mediated repair. The proposed mechanism for this is that Rad51b:Rad51C partially overcomes the suppressive effect of RPA on Rad51-catalyzed DNA pairing and strand exchange; RPA is an important accessory factor for Rad51-mediated homologous DNA pairing and strand exchange, but it can also compete with Rad51 for binding sites on the ssDNA template, which, when allowed to occur, suppresses pairing and strand exchange efficiency markedly (Sung et al. 2000).
12. ITPK1 converts Ins-3,4,5,6-P4 to Ins-1,3,4,5,6-P5: ATP [cytosol] + I(3,4,5,6)P4 [cytosol] => ADP [cytosol] + I(1,3,4,5,6)P5 [cytosol]
   catalyst: ITPK1 [cytosol]
   Reactome R-HSA-994137, GO:0047325, EC 2.7.1.134, PMID 8662638, PMID 18272466, PMID 17616525
   Inositol-tetrakisphosphate 1-kinase (ITPK1) can phosphorylate inositol polyphosphates Ins(3,4,5,6)P4 at position 1 to form Ins(1,3,4,5,6)P5. This reaction is thought to have regulatory importance, since Ins(3,4,5,6)P4 is an inhibitor of plasma membrane Ca2+-activated Cl- channels.
13. NFE2 binds the beta globin locus control region: Promotor region of beta-globin [nucleoplasm] + NF-E2 [nucleoplasm] => NF-E2:Promoter region of beta-globin [nucleoplasm]
   Reactome R-HSA-1008200, PMID 8816476
   The human beta-globin locus control region (LCR) controls expression of the beta-globin gene family. It consists of four erythroid-cell-specific DNase I hypersensitive sites, HS1-4. DNAse I HS sites are thought to represent nucleosome-free regions of DNA which are available to trans-acting factors. NF-E2 binds two tandem AP1-like sites in HS2 which form the core of its enhancer activity. Interaction of NF-E2 with HS2 allows a second erythroid factor, GATA-1, to bind its nearby sites.
14. Cables link CDK5 and ABL1: CABLES [cytosol] + CDK5 [cytosol] + ABL1 [cytosol] => CDK5:CABLES:ABL [cytosol]
   Reactome R-HSA-1013833, PMID 11585773, PMID 14729625, PMID 18059193, PMID 10873625, PMID 10896159, PMID 11955625
   CDK5 and ABL1 enzyme substrate 1 (Cables1) is a negative regulator of cell proliferation. Loss of Cables1 function can lead to uncontrolled growth in vivo, observed in many human cancers, such as colon, lung and gynecological malignancies including ovarian and endometrial cancers (Sakamoto et al. 2008). Cables1 is up-regulated by progesterone and down-regulated by estrogen (Zukerberg et al. 2004). Cables1 is predominantly located in the nucleus of proliferating cells (Zukerberg et al. 2000, Wu et al. 2001) but some fully differentiated cells such as mature neurons have a significant proportion in the cytoplasm. Cables1 interacts with cyclin-dependent kinases (Cdk) 2, 3 and 5 (Wu et al. 2001, Matsuoka et al. 2000, Zukerberg et al. 2000). In neurons, Cables1 links Cdk5 and c-Abl, enhancing C
15. LRRC16A binds F-actin capping protein: LRRC16A [cytosol] + F-actin capping protein [cytosol] => LRRC16A:F-actin capping protein [cytosol]
   Reactome R-HSA-994148, PMID 16054028, PMID 20625546
   Leucine rich repeat-containing protein 16A (CARMIL homolog) binds F-actin capping protein (CP) with high affinity, significantly decreasing the affinity of CP for actin barbed ends. Actin polymerization occurs at the barbed end; proteins like CP that cap the barbed end inhibit elongation. Inhibition of CP therefore enhances the rate of barbed-end actin polymerization. In cells, GFP-LRRC16A was seen to be concentrated in lamellipodia and increased the fraction of cells with large lamellipodia. Decreasing LRRC16A levels with siRNA lowered F-actin levels, decreased lamellipodia protrusion and slowed cell migration.
16. IRF2 binds the promoters of Interferon alpha and beta: IFNB1 gene [nucleoplasm] + 2 IRF2 [nucleoplasm] + IFNA genes [nucleoplasm] => IRF2:promoters of INF alpha, INF beta [nucleoplasm]
   Reactome R-HSA-994038, PMID 1630448, PMID 2475256
   Interferon regulatory factor 2 (IRF-2) represses the action of IRF-1 on type I interferon genes (Harada et al, 1989, 1990; Palombella and Maniatis, 1992) by competing with IRF-1 for binding at the PRDI site.
17. RAD51B binds RAD51C: RAD51B [nucleoplasm] + RAD51C [nucleoplasm] => RAD51B:RAD51C [nucleoplasm]
   Reactome R-HSA-983285, PMID 11744692, PMID 12427746, PMID 15902993
   The Rad51-like proteins Rad51B and Rad51C form a highly stable complex. This complex assists Rad51 in the early stages of homologous recombination.
18. ZFPM proteins bind GATA proteins: GATA proteins [nucleoplasm] + ZFPM1, ZFPM2 [nucleoplasm] => ZFPM proteins:GATA proteins [nucleoplasm]
   Reactome R-HSA-996755, PMID 9230307, PMID 9927674, PMID 15659346, PMID 12700765
   The Friend of GATA (FOG) family of proteins are a highly-conserved family of large multitype zinc finger cofactors that bind to the amino zinc finger of GATA transcription factors, modulating their activity. GATA proteins are named for the DNA consensus sequence they recognize, (T/A)GATA(A/G). FOG/GATA protein interactions are essential for the development of many tissues. All six GATA family members are capable of interacting with both FOG-1 and FOG-2 (Tsang et al. 1997, Tevosian et al. 1999). Mutations that disrupt binding of GATA-1 to FOG-1 are associated with a syndrome of severe X-linked macrothrombocytopenia (Cantor and Orkin 2005) and in some cases dyserythropoietic anemia (Nichols et al. 2000). In addition to binding GAG proteins, FOGs interact with complexes containing the co-repr
19. ITPK1 converts Ins-1,3,4-P3 to Ins-1,3,4,5-P4: ATP [cytosol] + I(1,3,4)P3 [cytosol] => ADP [cytosol] + I(1,3,4,5)P4 [cytosol]
   catalyst: ITPK1 [cytosol]
   Reactome R-HSA-994140, GO:0052726, EC 2.7.1.159, PMID 11042108, PMID 18272466
   Inositol-tetrakisphosphate 1-kinase (ITPK1) phosphorylates Ins(1,3,4)P3 on O-5 to form Ins(1,3,4,5)P4.
20. Kinesin-12 is a dimer: 2 KIF15 [cytosol] => KIF15 dimer [cytosol]
   Reactome R-HSA-984821, PMID 19818618, PMID 19818619
   Kif15 (human kinesin-12) is by analogy with orthologous proteins believed to be a plus-end-directed motor. It cooperates with kinesin-5 to promote bipolar spindle assembly during cell division (Tanenbaum et al. 2009), with a mechanism that is distinct from that of kinesin-5 (Vanneste et al. 2009).
21. ITPK1 converts Ins-1,3,4-P3 to Ins-1,3,4,6-P4: ATP [cytosol] + I(1,3,4)P3 [cytosol] => ADP [cytosol] + I(1,3,4,6)P4 [cytosol]
   catalyst: ITPK1 [cytosol]
   Reactome R-HSA-2267372, GO:0052725, EC 2.7.1.159, PMID 11042108, PMID 18272466
   Inositol-tetrakisphosphate 1-kinase (ITPK1) phosphorylates Ins(1,3,4)P3 on O-6 to form Ins(1,3,4,6)P4, an essential molecule in the hexakisphosphate (InsP6) pathway.
22. DOCKs bind to RhoGEFs: DOCK-GEFs [cytosol] + RAC1, CDC42 [cytosol] => DOCK-GEFs:RAC1, CDC42 [cytosol]
   Reactome R-HSA-1011598, PMID 12134158, PMID 15247287, PMID 17027967, PMID 17196961, PMID 15710388, PMID 16025104
   Members of the Dedicator of cytokinesis (DOCK) family, also known as the Dock180 superfamily, are Rho GTPase guanine nucleotide exchange factors (GEFs), modulating Rho GTPase activity (Cote and Vuori 2002). All eleven human members share the presence of two evolutionarily conserved protein domains, termed DHR-1 and DHR-2 (Cote and Vuori 2007). The DHR-2 domains of several DOCKs interact with the nucleotide-free forms of Rho GTPases, intermediates in the catalytic reaction leading to the exchange of GDP for GTP. DHR-2 domains have been shown necessary and sufficient to promote specific guanine nucleotide exchange on various Rho GTPases, both in vitro and in vivo. Inactivation of the DHR-2 domain in DOCK1 (Dock180) has been shown to block Rac activation, cell migration and phagocytosis (Brug
23. SH2B proteins bind JAK2: SH2B family [cytosol] + p-Y813-JAK2 [cytosol] => SH2B family:p-Y813-JAK2 [cytosol]
   Reactome R-HSA-997237, PMID 19293402, PMID 16914724, PMID 9831170, PMID 15121872, PMID 18618018
   The SH2B family has 3 members sharing a common domain structure, including a dimerization domain, a pleckstrin homology (PH) region, and a SH2 domain. The SH2 domain binds phosphotyrosines of various signal-transducing proteins such as c-Kit, MPL, EpoR. All are able to bind JAK2 phosphorylated at Tyr-813 (Bersenev et al. 2008, Kurzer et al. 2004, 2006), inhibiting JAK2 proliferative signaling (Gery et al. 2009).
24. NFE2 is a heterodimer: Small Maf family members [nucleoplasm] + NFE2 [nucleoplasm] => NF-E2 [nucleoplasm]
   Reactome R-HSA-1008240, PMID 1902783, PMID 2116990, PMID 9224592, PMID 2235483, PMID 9679061, PMID 7567998
   NF-E2 is a heterodimer consisting of a hematopoietic-specific subunit NFE2-p45, a member of the cap and collar (CNC) family, and a more widely expressed small subunit which can be any of the three small members of the Maf protein family MafF, MafG OR MafK (Motohashi et al. 1997). MafG and MafK are the predominant small Maf molecules in erythroid cells and megakaryocytes (Shavit et al. 1998). NF-E2 binds to an extended AP-1-like element, TGCTGA(G/C)TCA, which is found in the locus control regions (LCRs) of the alpha- and beta-globin genes and in the promoters of several heme biosynthetic enzyme genes (see Motohashi et al. 1997). NF-E2 binding sites in the DNase I hypersensitive site 2 (HS2) of the beta-globin LCR are essential for its enhancer activity (Ney et al. 1990, Talbot and Grosveld
25. p53, SIN3A and MYB form a complex: MYB [nucleoplasm] + TP53 Tetramer [nucleoplasm] + SIN3A [nucleoplasm] => p53:MYB:SIN3A [nucleoplasm]
   Reactome R-HSA-992696, PMID 15509555, PMID 14761981, PMID 16597594, PMID 10378697, PMID 8710361, PMID 2413449
   The DNA-binding domain of c-Myb binds the co-repressor protein SIN3A (Nomura et al. 2004). The tumor repressor p53 also binds MYB directly (Tanikawa et al. 2004), promoting formation of a trimeric SIN3A:c-Myb:p53 complex. This does not affect the ability of c-Myb to bind to DNA, but may represent the mechanism that allows p53 to to regulate specific Myb target genes. c-Myb (gene symbol MYB) is highly conserved in all vertebrates and some invertebrate species (Lipsick 1996). It plays an important role in the control of proliferation and differentiation of hematopoietic progenitor cells (Duprey and Boettiger 1985); Down-regulation of c-Myb is believed to be critical for the commitment of cells to terminal differentiation (Oh and Reddy, 1999). c-Myb interacts with many other transcription fac
26. Kinesin-13 is a dimer: 2 Kinesin-13 monomers [cytosol] => Kinesin-13 dimers [cytosol]
   Reactome R-HSA-990489, PMID 7822426, PMID 17538014, PMID 9989498
   Kinesin-13 proteins are homodimeric with the kinesin motor in the middle of the amino acid sequence. They induce microtubule depolymerization by disassembling tubulin subunits from the polymer end (Desai et al. 1999).
27. MICAL1 produces NADP+, H2O2: NADPH [cytosol] + O2 [cytosol] => H2O2 [cytosol] + NADP+ [cytosol]
   catalyst: MICAL1:FAD [cytosol]
   Reactome R-HSA-8865107, GO:0004497, PMID 26845023, PMID 21864500, PMID 26935886, PMID 17607945, PMID 16275926, PMID 22116028
   MICAL1 is involved in cytoskeleton dynamics through its NADPH-dependent oxidase and F-actin depolymerizing activities. MICAL1 inhibits actin polymerization and promotes actin depolymerization (Hung et al. 2011). F-actin is thought to bind and stabilize the flavoprotein domain in MICAL's active conformation (Kolk and Pasterkamp 2007). Actin depolymerization mediated by MICAL1 is thought to be a consequence of H2O2 produced by MICAL1 NADPH oxidase activity (Nadella et al. 2005, Zucchini et al. 2011), rather than due to direct hydroxylation of actin methionine residues (Vitali et al. 2016).
28. EHD proteins interact with Rabenosyn-5: ZFYVE20 [endosome membrane] + C-terminal EH domain containing proteins [endosome membrane] => C-terminal EH domain containing proteins:Rabenosyn-5 [endosome membrane]
   Reactome R-HSA-1011576, PMID 15020713, PMID 16155252, PMID 9303539, PMID 17233914
   The four human EH domain-containing proteins (EHD1-4) are a distinct highly-homologous subfamily of the Eps15-homology (EH) domain family. They are distinct from most other EH family members in having the EH-domain at the C-terminus (Naslavsky and Caplan 2005). EH domains interact with other proteins; peptides containing Asp-Pro-Phe (NPF) motifs are major targets for EH-domain binding (Salcini et al. 1997). EH domain family proteins have regulatory roles in endocytic membrane transport events (Naslavsky and Caplan 2005); the EHD subfamily is believed to regulate endocytic recycling (George et al. 2007). All four human EHD proteins can rescue the vacuolated intestinal phenotype observed when the C. elegans orthologue rme-1 is mutated (George et al. 2007). Over 20 interaction partners have b
29. Kinesin-3 is a dimer: 2 Kinesin-3 monomers [cytosol] => Kinesin-3 dimers [cytosol]
   Reactome R-HSA-984733, PMID 7539720, PMID 7528108, PMID 19338388, PMID 9548721
   Kinesin-3 drives the transport of synaptic vesicle precursors to axon terminals. Loss of the Caenorhabditis elegans protein Unc104, eqivalent to human KIF1A, results in decreased synaptic vesicles in axonal growth cones. In mice loss of KIF1A caused severe motor and sensory abnormalities associated with neuronal cell death (Yonekawa et al. 1998). Kinesin-3 is often described as monomeric, but has recently been shown to be functionally dimeric (Hammond et al. 2009).
30. Kinesin-9 is a dimer: 2 KIF9 [cytosol] => KIF9 dimer [cytosol]
   Reactome R-HSA-984775
   KIF9 has the coiled-coil domain typical of the dimeric kinesins and is believed to function as a dimer.
31. Kinesin-5 is a homotetramer: 4 KIF11 [cytosol] => Kinesin-5 homotetramer [cytosol]
   Reactome R-HSA-984606, PMID 8548803, PMID 8083185, PMID 15875026, PMID 17846176
   Kinesin-5 motors are bipolar homotetramers with two motor domains at each end, separated by a stalk/tail region (Cole et al. 1994). During mitosis, Kinesin-5 motors function near the spindle midzone to maintain pole to pole distance. Motor domains attach to microtubules from opposite poles and translocate towards the plus ends, thereby pushing the spindle poles apart (Kapitein et al. 2005). Kinesin-5 is also involved in axon growth (Myers and Baas 2007).
32. Kinesin-1 is a heterotetramer: 2 Kinesin-1 heavy chain [cytosol] + 2 KLC1,KLC2,KLC3,KLC4 [cytosol] => Kinesin-1 [cytosol]
   Reactome R-HSA-983194, PMID 1607388, PMID 3130248, PMID 3134048, PMID 20547877
   Kinesin-1 is a heterotetramer of two heavy chains (HCs) and two light chains (LCs). The HC tail binds microtubules and inhibits ATPase activity by interacting with the enzymatic HC heads. LCs regulate the head and microtubule-binding activities of the HC tail by reducing the affinity of the head-tail interaction over tenfold. By a separate mechanism LCs inhibit microtubule binding.
33. F-actin capping protein is a heterodimer: F-actin capping protein alpha subunit [cytosol] + CAPZB [cytosol] => F-actin capping protein [cytosol]
   Reactome R-HSA-879459, PMID 9331217
   F-actin-capping protein binds in a Ca2+-independent manner to the fast growing ends of actin filaments (barbed end) thereby blocking the exchange of subunits. Unlike other capping proteins (such as gelsolin and severin), they do not sever actin filaments.
34. Kinesin-2 is a heterotrimer: KIF3A partners [cytosol] + KIF3A [cytosol] + KIFAP3 [cytosol] => Kinesin-2 [cytosol]
   Reactome R-HSA-984708, PMID 10722883, PMID 16337628, PMID 16262723
   Kinesin-2 is a heterotrimer with two different motor subunits and an accessory protein that is believed to interact with the cargo, or possibly regulate motor activity (Marszalek and Goldstein 2002). The motor domain interacts with microtubules and contains the ATPase used to translocate the holoenzyme along the microtubule. The coiled-coil stalk is where the two motor subunits interact with each other to form a stable heterodimer. The tail domains interact with the KAP3 non-motor accessory subunit. Kinesin-2 is a plus-end directed kinesin involved in photoreceptor cell function (Jimeno et al. 2006) and normal steady-state localization of late endosomes/lysosomes (Brown et al. 2005).
35. Expression of Interferon-alpha and beta: Type-I IFN genes [nucleoplasm] => IFN alpha/beta (IFNA/B) [extracellular region]
   stimulator: IRF1:Promotors of IFN alpha, IFN beta [nucleoplasm]
   inhibitor: IRF2:promoters of INF alpha, INF beta [nucleoplasm]
   Reactome R-HSA-994034, PMID 20627800, PMID 2475256
   The Interferon alpha and beta genes are transcribed and translated yielding IFNA and IFNB which are secreted. This process is positively regulated by Interferon Regulatory Factor 1 and negatively regulated by Interferon Regulatory Factor 2, which compete for binding to the same regulatory element (Harada et al. 1989).
36. REST recruits the BHC complex: BHC complex [nucleoplasm] + REST:REST DNA binding sites [nucleoplasm] => BHC complex:REST:REST DNA binding sites [nucleoplasm]
   Reactome R-HSA-996727, PMID 12032298, PMID 16150588, PMID 16079794
   The BHC (BRAF-HDAC) complex is involved in the repression of neuronal-specific genes during development. It is recruited by RE1-silencing transcription factor (REST) to mediate the repression of REST-responsive genes. The BHC complex includes histone deacetylases (HDACs) 1 and 2, and the histone demethylase KDM1A (also knowns as BHC110, LSD1 or AOF2). KDM1A demethylates both Lys-4 (H3K4me) and Lys-9 (H3K9me) of histone H3, acting as a coactivator or a corepressor, depending on the context. Corepressor for element-1-silencing transcription factor (CoREST) is an essential component of the BHC complex, enhancing the association with nucleosomes (Lee et al. 2005). REST is a modular transcriptional regulator that recruits CoREST and other regulatory cofactors to activate or repress transcriptio
37. Kinesin-14 is a dimer: 2 KIFC1 [cytosol] => Kinesin-14 [cytosol]
   Reactome R-HSA-990478, PMID 2146510, PMID 15659646
   Kinesin-14 proteins have a C-terminal motor domain. At least four members of the group (Dm Ncd, Sc KAR3, Cg CHO2, At KCBP) have been demonstrated to be minus-end directed motors (Walker et al. 1990), in contrast to the usual plus-end directed motility of other kinesin proteins. During spindle formation, Kinesin-14 cross-links antiparallel microtubules and slides them together (thereby generating inward forces) to balance the outward forces generated by plus-end-directed kinesins of the Kinesin-5 family. Kinesin-14 family members also gather microtubule minus-ends and focus them into spindle poles. Mutation or inhibition of Kinesin-14 family members often results in disordered or splayed meiotic spindle poles (Ambrose et al. 2005).
38. Mitofusins trans-interact linking mitochondria prior to fusion: 2 Mitofusins [mitochondrial outer membrane] => Mitofusin complex [mitochondrial outer membrane]
   Reactome R-HSA-992703, PMID 11950885, PMID 15297672, PMID 19052620, PMID 12527753, PMID 8204911, PMID 17331506
   Mitochondria frequently fuse and divide (Bereiter-Hahn and Voth 1994); these processes affect morphology and are important for normal mitochondrial functions such as respiration, development and apoptosis. Mitofusins (MFNs) are mitochondrial GTPases that mediate mitochondrial outer membrane fusion. Mammals have two mitofusins; Mfn1-null or Mfn2-null mouse embryonic fibroblast cells show predominantly fragmented mitochondria and have greatly reduced mitochondrial fusion in vivo (Chen et al. 2003, 2005). MFNs acts in trans to bring mitochondria into close proximity prior to fusion (Koshiba et al. 2004). They also tether the endoplasmic reticulum (ER) to mitochondria, cross-linking MFNs expressed on the mitochondrial outer membrane and ER membrane (de Brito and Scorrano 2008).
39. Cables1 links CDK2 and WEE1: CDK2 [nucleoplasm] + WEE1 [nucleoplasm] + CABLES1 [nucleoplasm] => CDK2:CABLES1:WEE1 [nucleoplasm]
   Reactome R-HSA-1013881, PMID 11585773, PMID 14729625, PMID 18059193, PMID 10873625, PMID 10896159, PMID 11955625
   CDK5 and ABL1 enzyme substrate 1 (Cables1) is a negative regulator of cell proliferation. Loss of Cables1 function can lead to uncontrolled growth in vivo, observed in many human cancers, such as colon, lung and gynecological malignancies including ovarian and endometrial cancers (Sakamoto et al. 2008). Cables1 is up-regulated by progesterone and down-regulated by estrogen (Zukerberg et al. 2004). Cables1 is predominantly located in the nucleus of proliferating cells (Zukerberg et al. 2000, Wu et al. 2001) but some fully differentiated cells such as mature neurons have a significant proportion in the cytoplasm. Cables1 interacts with cyclin-dependent kinases (Cdk) 2, 3 and 5 (Wu et al. 2001, Matsuoka et al. 2000, Zukerberg et al. 2000). In proliferating cells, Cables1 links Cdk2 and Wee1,
40. Chromokinesins form dimers: 2 Chromokinesin monomers [cytosol] => Chromokinesin dimers [cytosol]
   Reactome R-HSA-984671, PMID 15326200, PMID 8599929, PMID 15946846, PMID 7929562, PMID 12606572
   Chromokinesins consist of the kinesin-4 and kinesin-10 families.They act in various steps of mitosis, including chromosome condensation, metaphase alignment, chromosome segregation and cytokinesis (Mazumdar and Misteli 2005). Both families consist of homodimeric microtubule-based plus-end directed motor proteins (Sekine et al. 1994, Yajima et al. 2003).
41. Kinesin-8 is a dimer: 2 KIF18A [cytosol] => KIF18A dimer [cytosol]
   Reactome R-HSA-984609, PMID 17346968, PMID 18267093, PMID 18692476, PMID 16906145, PMID 9060472
   Kinesin-8 is a plus-end-directed dimeric kinesin with an internal motor domain (Loughlin et al. 2008) that can depolymerize stable microtubuless specifically at their plus-ends (Pereira et al. 1997) in a length-dependent manner (Varga et al. 2006). Human kinesin-8 KIF18A is believed to promote chromosome congression by attenuating chromosome oscillation magnitudes (Stumpff et al. 2008).
42. Adenylate Kinase 3 is a GTP-AMP phosphotransferase: GTP [mitochondrial matrix] + AMP [mitochondrial matrix] => ADP [mitochondrial matrix] + GDP [mitochondrial matrix]
   catalyst: AK3 [mitochondrial matrix]
   Reactome R-HSA-1008248, GO:0046899, EC 2.7.4.10, PMID 218813
   GTP-AMP phosphotransferase, also called Adenylate kinase 3 catalyzes phosphate transfer from GTP to AMP (EC 2.7.4.10). A crystal structure is available (Choe et al. 2005).
43. Rabenosyn-5 connects  Rab5 to VPS-45: VPS45 [endosome membrane] + ZFYVE20 [endosome membrane] + RAB5A [endosome membrane] => Rabenosyn-5:VPS-45 [endosome membrane]
   Reactome R-HSA-1011600, PMID 11062261, PMID 10811830, PMID 10559924
   The small GTPase Rab5 regulates membrane traffic into and between early endosomes by specifically recruiting cytosolic effector proteins to their site of action on early endosomal membranes. Rab5 occupies a restricted membrane subdomain on endosomes that has distinct biochemical features when compared with neighboring subcompartments (Sonnichsen et al. 2000). Rab5 is believed to form this subdomain by recruiting the specific PI3 kinase VPS-45, causing localized production of PI-3-phosphate (PI-3P) (Christoforidis et al. 1999). Rabenosyn-5 is a Rab5 effector, recruited in a phosphatidylinositol-3-kinase dependent fashion to early endosomes where it serves as a molecular link between VPS-45 and Rab5.